Relations of Homo sapiens SPPL2B in Comparative Toxicogenomics Database, through Pathway Commons

SPPL2B is affected by Arsenic [PMID 25304211]; FR900359 [PMID 37730182]; Vitamin E [PMID 19244175]; acrylamide [PMID 32763439]; aristolochic acid A [PMID 33212167]; bisphenol A [PMID 31601247]; butanal [PMID 26079696]; doxorubicin [PMID 29803840]; formaldehyde [PMID 27905399]; fulvestrant [PMID 31601247]; pentanal [PMID 26079696]; thimerosal [PMID 27188386]; valproic acid [PMID 29154799].